Models to describe how Ras/PKA signaling activity influences autophagy and how this control might be coordinated with that of the Tor signaling pathway
The Ras/cAMP-dependent Protein Kinase Signaling Pathway Regulates an Early Step of the Autophagy Process in Saccharomyces cerevisiae. Yelena V. Budovskaya, et al. J Biol Chem. ;279(20):20663-20671. PMC1705971, F7

Potential models to describe how Ras/PKA signaling activity influences autophagy and how this control might be coordinated with that of the Tor signaling pathway. A, Ras/PKA signaling pathway regulates an early event in autophagy, an event that precedes the formation of the autophagosome. The schematic shows a number of the steps involved in the autophagy process and the relative position of the event most likely to be controlled by Ras/PKA signaling activity. B, schematic depicting the relative order of action of the Ras/PKA and Tor signaling pathways on the autophagy process. The data presented here, and in other recent studies, are consistent with the Ras/PKA pathway acting either (i) independently or (ii) downstream of the Tor signaling pathway. See the text for further details.
